Curated chemical-gene interactions, Comparative Toxicogenomics Database (part 2 of 2)
Organism: Caenorhabditis elegans

- mpst-3, mtl-2, mtre-1, mup-4, nas-1, nas-12, nas-28, ncx-6, nemt-1, nep-14, nep-4, ngn-1, nhr-14, nhr-146, nhr-168, nhr-218, nhr-221, nhr-283, nhr-52, nhr-60, nhx-2, nid-1, nnt-1, noah-1, nob-1, npax-3, npp-26, nspe-5, nspg-10, nspg-13, nspg-14, nspg-4, nspg-6, nspg-8, nspg-9, nssp-21, nssp-78, oac-18, oac-38, oac-41, oac-44, oac-45, oac-5, oac-56, otpl-2, papl-1, par-2, pcyt-2.2, pes-1, pes-10, pes-2.1, pitr-6, pix-1, pkg-2, plpr-1, poml-2, pqn-13, pqn-22, dbd-8, pqn-71, pqn-73, prdh-1, prk-2, prkl-1, ptr-20, ptr-25, pugs-7, pugs-8, R02C2.1, R02D5.7, R03C1.1, R03H10.1, R05D8.11, R05G9R.1, R07B1.9, R07E4.1, gtnt-39, R08E5.1, R08F11.7, R09E10.5, R09H10.3, R10E4.6, R11E3.2, R11G1.2, R12C12.9, R12E2.14, R12E2.15, R148.5, ref-1, ref-2, rga-2, rips-1, rnh-1.2, rocf-1, rol-1, rol-8, sams-2, scav-6, scl-1, scl-14, scl-20, scrt-1, sdz-1, sdz-13, sdz-15, sdz-16, sdz-18, sdz-19, sdz-26, sdz-28, sdz-30, sdz-31, sdz-32, sdz-33, sdz-38, sdz-4, sdz-9, sel-8, sepa-1, set-19, set-20, sex-1, skpo-2, skr-10, skr-12, skr-13, skr-14, skr-21, skr-7, skr-8, skr-9, slc-28.1, slc-36.5, sma-10, snai-1, sox-2, spig-12, spig-15, spig-16, spin-3, spp-1, spp-16, spp-18, spp-2, spp-3, spp-4, spp-6, spp-7, sprp-4, sptf-1 (PMID 24118919)
- sqst-3, sqst-4, sqt-3, sra-14, srbc-20, srd-55, srdh-1, srh-171, srh-2, sri-40, srj-32, srlf-24, srlf-27, srr-2, srsx-37, sru-20, srv-4, sshk-1, str-154, str-173, str-9, suex-1, svct-1, swt-5, syg-2, sysm-1, T01B4.3, T01C3.11, T02C1.1, T02E9.5, T02H6.5, T03F1.6, T03F6.6, T03G6.1, T04C12.1, T05A8.6, T05B4.8, T05C12.4, T05C3.6, T05D4.2, gtnt-41, T06D8.10, T09B4.5, T09D3.3, T09E11.11, T11B7.1, T13C5.2, T13C5.3, T13F3.6, T14B4.19, T14G8.2, T20F5.4, dbd-12, T21D12.12, T21E8.5, T22B2.1, T22F3.8, T23C6.4, T23F6.2, T23F6.5, T24A6.16, T24C4.2, T25B2.1, T25D10.4, T25E12.6, T25G12.1, T25G12.11, T26C5.4, T26E3.5, T26E3.8, T26E4.10, T26E4.2, T26E4.3, T26H5.4, T26H5.8, T27A1.3, T28C12.6, T28C6.3, tab-1, taf-7.1, tag-273, tba-9, tbb-4, tbh-1, tbx-11, tbx-7, tctn-1, ten-1, thn-7, tln-1, tmem-17, tni-3, tnt-3, tor-2, tre-5, try-9, tsp-10, tsp-17, ttr-44, ttr-50, ttr-52, twk-26, txt-4, ugt-53, ugt-65, unc-39, unc-95, vang-1, vap-1, vap-2, ver-1, ver-2, vet-1, vet-2, vet-6, VF13D12L.3, vhl-1, vit-1, vit-4, vit-6, vrp-1, W01C9.1, W01C9.2, W02B3.4, W02D7.4, W02D7.8, W03D2.9, W03D8.5, W03D8.8, W03F11.5, W03F9.4, W04A8.3, W04A8.4, W04A8.5, W04E12.9, W04H10.2, W07A12.8, W07B8.4, W07G4.2, W08E12.6, W08E12.9, W08F4.12, W08G11.1, W10G11.3, wee-1.1, wrt-4, wrt-7, xbx-4, Y105C5B.5, Y105C5B.8 (PMID 24118919)
- Y105C5B.9, Y105E8B.9, Y106G6D.1, Y106G6H.10, Y106G6H.9, Y110A2AL.4, Y113G7B.11, Y116A8C.1, Y116A8C.19, Y116A8C.20, gtnt-49, Y17G9B.2, Y18H1A.8, Y18H1A.9, Y23H5B.8, Y25C1A.6, Y32B12B.1, Y37A1B.7, Y39B6A.1, Y39B6A.41, Y39B6A.7, Y39G10AL.1, Y40H7A.10, Y41D4A.3, Y41D4B.17, Y41D4B.6, Y42H9AR.5, Y43B11AL.1, Y43C5A.2, Y43F8B.7, Y44A6C.1, Y44A6C.2, Y45F10C.2, Y45G5AM.5, Y46E12A.2, Y46E12A.3, Y46G5A.28, Y46H3C.5, Y47H10A.3, Y47H9C.1, Y49E10.18, Y50E8A.1, Y51H4A.5, Y51H7C.12, dbd-9, Y53G8B.1, Y55D5A.3, Y57A10B.6, Y57A10C.1, Y57E12B.1, Y57E12B.4, Y65A5A.1, Y66H1A.5, Y67A10A.2, Y71A12B.11, Y71A12B.15, Y71F9AL.25, Y71F9AL.6, Y71F9B.9, Y73C8C.3, Y73C8C.8, Y73F4A.3, Y7A5A.1, Y7A9C.1, Y82E9BR.1, Y82E9BR.17, Y97E10AR.1, Y9C9A.5, Y9D1A.1, ZC168.2, ZC374.2, ZC395.5, ZC449.2, ZC513.2, ZC84.1, ZC84.6, zeel-1, zip-8, zipt-2.3, dbd-14, ZK105.1, ZK1053.4, ZK1055.4, ZK1055.5, ZK1058.9, ZK1307.1, ZK1320.2, ZK1320.3, ZK1321.4, ZK154.1, ZK180.5, ZK218.1, ZK285.2, ZK287.4, ZK355.3, gtnt-54, ZK418.6, ZK418.7, ZK512.1, ZK643.6, ZK662.5, ZK669.2, ZK675.4, ZK6.8, ZK697.8, ZK813.2, ZK822.1, gtnt-58, ZK896.5, ZK899.2, ZK899.6, zmp-5, ztf-11, ztf-29 (PMID 24118919)
- abu-1, abu-10, abu-11, abu-15, abu-6, abu-7, abu-8, abu-9, acs-2, clc-30, col-137, col-62, col-7, F59B10.3, idpc-6, idpc-7, mir-37, mir-41, mir-70, mir-75, nspb-9, pgp-5, pgp-6, pgp-7, pqn-63, W06G6.10, Y37E11B.9, Y47D7A.9 (PMID 23872261)
- let-60, lin-45, mek-2, mpk-1 (PMID 33739826)

The compound affects the expression of mRNA:
- E02C12.8 (PMID 24118919)
- mtl-1 (PMID 20691719)

Interactions in context:
- ARRD-3 protein results in decreased susceptibility to the compound (PMID 24118919)
- ARRD-9 protein results in decreased susceptibility to the compound (PMID 24118919)
- ASNS-2 protein results in decreased susceptibility to the compound (PMID 24118919)
- ASP-14 protein results in increased susceptibility to the compound (PMID 24118919)
- ASP-7 protein results in increased susceptibility to the compound (PMID 24118919)
- B0524.4 protein results in increased susceptibility to the compound (PMID 24118919)
- BEST-17 protein results in decreased susceptibility to the compound (PMID 24118919)
- C01B4.8 protein results in increased susceptibility to the compound (PMID 24118919)
- C05E4.12 protein results in decreased susceptibility to the compound (PMID 24118919)
- C08F11.14 protein results in decreased susceptibility to the compound (PMID 24118919)
- C16B8.2 protein results in decreased susceptibility to the compound (PMID 24118919)
- C17H12.6 protein results in increased susceptibility to the compound (PMID 24118919)
- C18B2.2 protein results in decreased susceptibility to the compound (PMID 24118919)
- C18H7.4 protein results in decreased susceptibility to the compound (PMID 24118919)
- C33E10.1 protein results in decreased susceptibility to the compound (PMID 24118919)
- C49G7.10 protein results in decreased susceptibility to the compound (PMID 24118919)
- CCCH-5 protein results in decreased susceptibility to the compound (PMID 24118919)
- CDR-4 protein results in increased susceptibility to the compound (PMID 24118919)
- CEX-1 protein results in increased susceptibility to the compound (PMID 24118919)
- CKB-2 protein results in decreased susceptibility to the compound (PMID 24118919)
- CLEC-163 protein results in increased susceptibility to the compound (PMID 24118919)
- CLEC-3 protein results in decreased susceptibility to the compound (PMID 24118919)
- CLEC-62 protein results in increased susceptibility to the compound (PMID 24118919)
- CLEC-64 protein results in decreased susceptibility to the compound (PMID 24118919)
- CLEC-9 protein results in increased susceptibility to the compound (PMID 24118919)
- COL-149 protein results in increased susceptibility to the compound (PMID 24118919)
- COMT-3 protein results in increased susceptibility to the compound (PMID 24118919)
- CUTL-14 protein results in decreased susceptibility to the compound (PMID 24118919)
- CYP-13A7 protein results in increased susceptibility to the compound (PMID 24118919)
- CYP-14A5 protein results in increased susceptibility to the compound (PMID 24118919)
- CYP-33C6 protein results in increased susceptibility to the compound (PMID 24118919)
- CYP-33C7 protein results in increased susceptibility to the compound (PMID 24118919)
- CYP-34A7 protein results in increased susceptibility to the compound (PMID 24118919)
- D1065.3 protein results in decreased susceptibility to the compound (PMID 24118919)
- DHRR-1 protein results in decreased susceptibility to the compound (PMID 24118919)
- DRD-1 protein results in decreased susceptibility to the compound (PMID 24118919)
- DROE-8 protein results in increased susceptibility to the compound (PMID 24118919)
- ELO-6 protein results in decreased susceptibility to the compound (PMID 24118919)
- F07C4.10 protein results in increased susceptibility to the compound (PMID 24118919)
- F08G2.5 protein results in increased susceptibility to the compound (PMID 24118919)
- F13A7.11 protein results in decreased susceptibility to the compound (PMID 24118919)
- F14F9.3 protein results in decreased susceptibility to the compound (PMID 24118919)
- F14F9.4 protein results in increased susceptibility to the compound (PMID 24118919)
- F15D4.5 protein results in increased susceptibility to the compound (PMID 24118919)
- F22E5.13 protein results in increased susceptibility to the compound (PMID 24118919)
- F26A1.4 protein results in decreased susceptibility to the compound (PMID 24118919)
- F26F2.5 protein results in increased susceptibility to the compound (PMID 24118919)
- F28E10.5 protein results in increased susceptibility to the compound (PMID 24118919)
- F28H7.3 protein results in decreased susceptibility to the compound (PMID 24118919)
- F32G8.3 protein results in decreased susceptibility to the compound (PMID 24118919)
- F32H5.1 protein results in decreased susceptibility to the compound (PMID 24118919)
- F40E12.2 protein results in decreased susceptibility to the compound (PMID 24118919)
- F41D3.11 protein results in increased susceptibility to the compound (PMID 24118919)
- F44E5.4 protein results in decreased susceptibility to the compound (PMID 24118919)
- F46A8.9 protein results in decreased susceptibility to the compound (PMID 24118919)
- F53C3.6 protein results in decreased susceptibility to the compound (PMID 24118919)
- F54D11.3 protein results in increased susceptibility to the compound (PMID 24118919)
- F54F7.2 protein results in decreased susceptibility to the compound (PMID 24118919)
- F55A12.6 protein results in decreased susceptibility to the compound (PMID 24118919)
- F55C10.4 protein results in decreased susceptibility to the compound (PMID 24118919)
- F55C5.2 protein results in decreased susceptibility to the compound (PMID 24118919)
- F56C3.4 protein results in increased susceptibility to the compound (PMID 24118919)
- F56C3.9 protein results in increased susceptibility to the compound (PMID 24118919)
- F56H1.3 protein results in increased susceptibility to the compound (PMID 24118919)
- F56H6.1 protein results in increased susceptibility to the compound (PMID 24118919)
- F56H6.2 protein results in decreased susceptibility to the compound (PMID 24118919)
- F57G4.1 protein results in decreased susceptibility to the compound (PMID 24118919)
- FBXA-116 protein results in decreased susceptibility to the compound (PMID 24118919)
- FBXA-136 protein results in increased susceptibility to the compound (PMID 24118919)
- FBXA-161 protein results in decreased susceptibility to the compound (PMID 24118919)
- FBXA-24 protein results in decreased susceptibility to the compound (PMID 24118919)
- FBXB-50 protein results in increased susceptibility to the compound (PMID 24118919)
- FBXB-86 protein results in decreased susceptibility to the compound (PMID 24118919)
- FBXC-58 protein results in decreased susceptibility to the compound (PMID 24118919)
- FBXC-6 protein results in decreased susceptibility to the compound (PMID 24118919)
- GCS-1 protein results in decreased susceptibility to the compound (PMID 24118919)
- GST-12 protein results in increased susceptibility to the compound (PMID 24118919)
- GST-14 protein results in increased susceptibility to the compound (PMID 24118919)
- HRG-3 protein results in decreased susceptibility to the compound (PMID 24118919)
- HSP-16.41 protein results in decreased susceptibility to the compound (PMID 24118919)
- IKB-1 protein results in increased susceptibility to the compound (PMID 24118919)
- IRG-2 protein results in increased susceptibility to the compound (PMID 24118919)
- K01D12.1 protein results in increased susceptibility to the compound (PMID 24118919)
- K09D9.1 protein results in increased susceptibility to the compound (PMID 24118919)
- LIPS-5 protein results in increased susceptibility to the compound (PMID 24118919)
- MEC-9 protein results in increased susceptibility to the compound (PMID 24118919)
- MRP-1 protein results in increased susceptibility to the compound (PMID 24118919)
- MRP-2 protein results in increased susceptibility to the compound (PMID 24118919)
- MSRA-1 protein results in increased susceptibility to the compound (PMID 24118919)
- MTL-1 results in decreased susceptibility to the compound (PMID 20691719)
- MTL-2 results in decreased susceptibility to the compound (PMID 20691719)
- MUL-1 protein results in increased susceptibility to the compound (PMID 24118919)
- NCX-9 protein results in decreased susceptibility to the compound (PMID 24118919)
- NHR-12 protein results in increased susceptibility to the compound (PMID 24118919)
- NHR-214 protein results in decreased susceptibility to the compound (PMID 24118919)
- NSPG-6 protein results in decreased susceptibility to the compound (PMID 24118919)
- NSSP-78 protein results in increased susceptibility to the compound (PMID 24118919)
- OAC-24 protein results in increased susceptibility to the compound (PMID 24118919)
- OTPL-5 protein results in increased susceptibility to the compound (PMID 24118919)
- PALS-38 protein results in increased susceptibility to the compound (PMID 24118919)
- PARG-2 protein results in decreased susceptibility to the compound (PMID 24118919)
- PDB1.1 protein results in increased susceptibility to the compound (PMID 24118919)
- PGP-10 protein results in decreased susceptibility to the compound (PMID 24118919)
- PGPH-3 protein results in decreased susceptibility to the compound (PMID 24118919)
- R06B10.1 protein results in increased susceptibility to the compound (PMID 24118919)
- R07C3.13 protein results in increased susceptibility to the compound (PMID 24118919)
- R13H7.2 protein results in decreased susceptibility to the compound (PMID 24118919)
- R148.4 protein results in increased susceptibility to the compound (PMID 24118919)
- R155.3 protein results in increased susceptibility to the compound (PMID 24118919)
- R160.3 protein results in increased susceptibility to the compound (PMID 24118919)
- RGS-10 protein results in increased susceptibility to the compound (PMID 24118919)
- SCL-25 protein results in increased susceptibility to the compound (PMID 24118919)
- SLC-17.5 protein results in increased susceptibility to the compound (PMID 24118919)
- SNF-4 protein results in decreased susceptibility to the compound (PMID 24118919)
- SRI-16 protein results in decreased susceptibility to the compound (PMID 24118919)
- SRI-36 protein results in increased susceptibility to the compound (PMID 24118919)
- SRLF-19 protein results in decreased susceptibility to the compound (PMID 24118919)
- SRM-4 protein results in increased susceptibility to the compound (PMID 24118919)
- SRP-9 protein results in increased susceptibility to the compound (PMID 24118919)
- SRSX-21 protein results in increased susceptibility to the compound (PMID 24118919)
- SRSX-34 protein results in increased susceptibility to the compound (PMID 24118919)
- SRX-92 protein results in increased susceptibility to the compound (PMID 24118919)
- STDH-2 protein results in increased susceptibility to the compound (PMID 24118919)
- STR-175 protein results in increased susceptibility to the compound (PMID 24118919)
- STR-227 protein results in decreased susceptibility to the compound (PMID 24118919)
- T01H10.4 protein results in increased susceptibility to the compound (PMID 24118919)
- T05E7.4 protein results in decreased susceptibility to the compound (PMID 24118919)
- T08G3.4 protein results in decreased susceptibility to the compound (PMID 24118919)
- T09F5.10 protein results in decreased susceptibility to the compound (PMID 24118919)
- T11B7.2 protein results in decreased susceptibility to the compound (PMID 24118919)
- T22B7.7 protein results in decreased susceptibility to the compound (PMID 24118919)
- T25D10.1 protein results in decreased susceptibility to the compound (PMID 24118919)
- T28F3.5 protein results in increased susceptibility to the compound (PMID 24118919)
- TRPL-5 protein results in increased susceptibility to the compound (PMID 24118919)
- TRY-6 protein results in increased susceptibility to the compound (PMID 24118919)
- TSP-5 protein results in decreased susceptibility to the compound (PMID 24118919)
- TXT-3 protein results in decreased susceptibility to the compound (PMID 24118919)
- TYR-3 protein results in increased susceptibility to the compound (PMID 24118919)
- UGT-19 protein results in decreased susceptibility to the compound (PMID 24118919)
- UGT-63 protein results in increased susceptibility to the compound (PMID 24118919)
- W07B8.4 protein results in decreased susceptibility to the compound (PMID 24118919)
- W08E12.2 protein results in decreased susceptibility to the compound (PMID 24118919)
- WARF-1 protein results in decreased susceptibility to the compound (PMID 24118919)
- WHT-3 protein results in decreased susceptibility to the compound (PMID 24118919)
- Y39B6A.31 protein results in increased susceptibility to the compound (PMID 24118919)
- Y39D8A.1 protein results in decreased susceptibility to the compound (PMID 24118919)
- Y39G8C.2 protein results in increased susceptibility to the compound (PMID 24118919)
- Y5H2B.3 protein results in increased susceptibility to the compound (PMID 24118919)
- Y69E1A.8 protein results in decreased susceptibility to the compound (PMID 24118919)
- Y7A5A.3 protein results in increased susceptibility to the compound (PMID 24118919)
- ZC581.3 protein results in increased susceptibility to the compound (PMID 24118919)
- ZIG-2 protein results in decreased susceptibility to the compound (PMID 24118919)
- ZK1320.3 protein results in decreased susceptibility to the compound (PMID 24118919)
- ZK675.4 protein results in increased susceptibility to the compound (PMID 24118919)

Effects on cell and tissue processes:
- the compound results in increased apoptotic process, in Germ Cells (PMID 33739826)
- the compound results in decreased determination of adult lifespan (PMID 33739826)
- the compound affects hatching, in Uterus (PMID 33739826)
- epigallocatechin gallate inhibits the reaction [the compound results in decreased larval locomotory behavior], in Head (PMID 31047916)
- epigallocatechin gallate inhibits the reaction [the compound results in decreased larval locomotory behavior], in Body Regions (PMID 31047916)
- the compound results in decreased larval locomotory behavior, in Head (PMID 31047916)
- the compound results in decreased larval locomotory behavior, in Body Regions (PMID 31047916)
- SKN-1 protein affects the reaction [epigallocatechin gallate inhibits the reaction [the compound results in decreased larval locomotory behavior]], in Head (PMID 31047916)
- SKN-1 protein affects the reaction [epigallocatechin gallate inhibits the reaction [the compound results in decreased larval locomotory behavior]], in Body Regions (PMID 31047916)
- epigallocatechin gallate inhibits the reaction [the compound results in increased lipid catabolic process] (PMID 31047916)
- the compound results in increased lipid catabolic process (PMID 31047916)
- SKN-1 protein affects the reaction [epigallocatechin gallate inhibits the reaction [the compound results in increased lipid catabolic process]] (PMID 31047916)
- epigallocatechin gallate inhibits the reaction [the compound results in decreased locomotion involved in locomotory behavior], in Body Regions (PMID 31047916)
- epigallocatechin gallate inhibits the reaction [the compound results in decreased locomotion involved in locomotory behavior], in Head (PMID 31047916)
- the compound results in decreased locomotion involved in locomotory behavior, in Body Regions (PMID 31047916)
- the compound results in decreased locomotion involved in locomotory behavior, in Head (PMID 31047916)
- SKN-1 protein affects the reaction [epigallocatechin gallate inhibits the reaction [the compound results in decreased locomotion involved in locomotory behavior]], in Body Regions (PMID 31047916)
- SKN-1 protein affects the reaction [epigallocatechin gallate inhibits the reaction [the compound results in decreased locomotion involved in locomotory behavior]], in Head (PMID 31047916)
- the compound affects multicellular organismal reproductive process, in Ovum (PMID 33739826)
- the compound results in decreased multicellular organism growth, in Body Regions (PMID 33739826)
- the compound affects positive regulation of cellular response to oxidative stress (PMID 23872261)
- the compound affects regulation of endoplasmic reticulum unfolded protein response (PMID 23872261)
- the compound affects regulation of growth (PMID 23872261)
- the compound affects regulation of miRNA metabolic process (PMID 23872261)
- the compound affects regulation of multicellular organismal development (PMID 23872261)
- [epigallocatechin gallate results in decreased response to toxic substance] which results in decreased susceptibility to the compound (PMID 31047916)

Compound: methylmercuric chloride (MeSH C004925)
